Organism: Homo sapiens

Regulation collected from pathway and interaction resources:
AR (Androgen receptor) regulates transcription of [this gene product] [HTRIdb; PMID 20610535]

Intercellular roles and location: intracellular, receptor, transmembrane

Target: SBK2
Identifier: P0C263
Protein name: Serine/threonine-protein kinase SBK2